Data on one enzyme class from the literature (BRENDA) (part 3 of 8)
Reaction: (7R)-7-(4-carboxybutanamido)cephalosporanate + H2O = (7R)-7-aminocephalosporanate + Glutarate

KM (continued):
- 1 mM for glutaryl-3-chloro-7-aminodesacetoxycephalosporanic acid (wild type enzyme, at pH 8.0 and 25°C); Pseudomonas sp. [Rosini 2012]
- 1 mM for glutaryl-7-amino cephalosporanic acid (pH 8.0, 37°C, mutant enzyme A215E); Pseudomonas sp. [Pollegioni 2005]
- 1 mM for glutaryl-7-amino cephalosporanic acid (pH 8.0, 37°C, mutant enzyme H309Y); Pseudomonas sp. [Pollegioni 2005]
- 1.1 mM for glutaryl-7-amino cephalosporanic acid (pH 8.0, 37°C, mutant enzyme E89A/A215Y); Pseudomonas sp. [Pollegioni 2005]
- 1.18 mM for glutaryl-7-aminocephalosporanic acid (pH 8.0, 30°C, beta-subunitmutant enzyme E455Q); Pseudomonas sp. 130 [Mao 2004]
- 1.2 mM for adipyl-7-aminodeacetoxycephalosporanic acid (wild-type enzyme); Pseudomonas sp. SY-77-1 [Otten 2004]
- 1.2 mM for glutaryl-7-amino cephalosporanic acid (pH 8.0, 37°C, mutant enzyme A215V); Pseudomonas sp. [Pollegioni 2005]
- 1.2 mM for glutaryl-7-amino cephalosporanic acid (pH 8.0, 37°C, mutant enzyme Y271F); Pseudomonas sp. [Pollegioni 2005]
- 1.2 mM for glutaryl-7-aminocephalosporanic acid (pH 8.0, 37°C, mutant enzyme W173A); Brevibacillus laterosporus [Yau 2006]
- 1.24 mM for glutaryl-7-aminocephalosporanic acid (pH 8.0, 30°C, beta-subunitmutant enzyme E455D); Pseudomonas sp. 130 [Mao 2004]
- 1.3 mM for glutaryl-7-aminocephalosporanic acid (mutant enzyme N266P); Pseudomonas sp. SY-77-1 [Otten 2004]
- 1.3 mM for glutaryl-7-aminodesacetoxycephalosporanic acid (wild type enzyme, at pH 8.0 and 25°C); Pseudomonas sp. [Rosini 2012]
- 1.37 mM for adipyl-7-aminocephalosporanic acid (pH 7.5, 37°C, mutant enzyme F375V); Pseudomonas sp. SY-77-1 [Sio 2003]
- 1.4 mM for adipyl-7-aminodeacetoxycephalosporanic acid (mutant enzyme N266G); Pseudomonas sp. SY-77-1 [Otten 2004]
- 1.5 mM for (7R)-7-(4-carboxybutanamido)cephalosporanate (recombinant mutant wild-type enzyme, pH 8.0, 25°C); Pseudomonas sp. [Conti 2014]
- 1.5 mM for (7R)-7-(4-carboxybutanamido)cephalosporanate (recombinant wild-type enzyme, pH 8.0, 25°C); Pseudomonas sp. [Golden 2013]
- 1.5 mM for adipyl-7-aminocephalosporanic acid (pH 7.5, 37°C, mutant enzyme F375W); Pseudomonas sp. SY-77-1 [Sio 2003]
- 1.5 mM for cephalosporin C (recombinant mutant H57betaS/H70betaS/F58betaD, pH 8.0, 37°C); Pseudomonas sp. [Conti 2014]
- 1.5 mM for cephalosporin C (recombinant mutant H57betaS/H70betaS/L176betaC, pH 8.0, 37°C); Pseudomonas sp. [Conti 2014]
- 1.5 mM for glutaryl-7-aminocephalosporanic acid (mutant enzyme N266T); Pseudomonas sp. SY-77-1 [Otten 2004]
- 1.5 mM for glutaryl-7-aminocephalosporanic acid (pH 8.0, 25°C, recombinant wild-type enzyme); Pseudomonas sp. N176 [Conti 2015]
- 1.5 mM for glutaryl-7-aminocephalosporanic acid (wild type enzyme, at pH 8.0 and 25°C); Pseudomonas sp. [Rosini 2012]
- 1.5 mM for glutaryl-7-aminodesacetoxycephalosporanic acid (recombinant enzyme, at pH 8.0 and 25°C); Pseudomonas sp. [Rosini 2012]
- 1.6 mM for glutaryl deacetoxy 7-aminocephalosporanic acid; Pseudomonas sp. [Binder 1994]
- 1.6 mM for glutaryl-7-amino cephalosporanic acid (pH 8.0, 37°C, wild-type enzyme); Pseudomonas sp. [Pollegioni 2005]
- 1.68 mM for glutaryl-GGGGAA (at 37°C, pH not specified in the publication); Pseudomonas sp. [Yin 2011]
- 1.69 mM for glutaryl-7-aminocephalosporanic acid (pH 8.0, 37°C, mutant enzyme Y126A); Brevibacillus laterosporus [Yau 2006]
- 1.7 mM for cephalosporin C (pH 8.0, 37°C, mutant enzyme H296S/H417M); Pseudomonas sp. [Pollegioni 2005]
- 1.7 mM for glutaryl-7-amino cephalosporanic acid (pH 8.0, 37°C, mutant enzyme A215L); Pseudomonas sp. [Pollegioni 2005]
- 1.7 mM for glutaryl-7-amino cephalosporanic acid (pH 8.0, 37°C, mutant enzyme A215Y); Pseudomonas sp. [Pollegioni 2005]
- 1.7 mM for glutaryl-7-amino cephalosporanic acid (pH 8.0, 37°C, mutant enzyme D416Y); Pseudomonas sp. [Pollegioni 2005]
- 1.76 mM for glutaryl-7-aminocephalosporanic acid (pH 8.0, 30°C, beta-subunitmutant enzyme H23D); Pseudomonas sp. 130 [Mao 2004]
- 1.8 mM for (7R)-7-(4-carboxybutanamido)cephalosporanate (recombinant mutant H57betaS/H70betaS/L176betaT, pH 8.0, 37°C); Pseudomonas sp. [Conti 2014]
- 1.8 mM for cephalosporin C (recombinant mutant H57betaS/H70betaS/M165alphaS/I176betaS, pH 8.0, 37°C); Pseudomonas sp. [Conti 2014]
- 1.9 mM for glutaryl-7-amino cephalosporanic acid (pH 8.0, 37°C, mutant enzyme H296F); Pseudomonas sp. [Pollegioni 2005]
- 1.9 mM for glutaryl-7-amino cephalosporanic acid (pH 8.0, 37°C, mutant enzyme Y27V); Pseudomonas sp. [Pollegioni 2005]
- 10 mM for adipyl-7-aminocephalosporanic acid (pH 7.5, 37°C, mutant enzyme F375R); Pseudomonas sp. SY-77-1 [Sio 2003]
- 10 mM for cephalosporin C (pH 8.0, 37°C, mutant enzyme A215Y/H296S); Pseudomonas sp. [Pollegioni 2005]
- 10.1 mM for cephalosporin C (pH 8.0, 37°C, mutant enzyme Y215Y/F270S); Pseudomonas sp. [Pollegioni 2005]
- 10.14 mM for cephalosporin C (recombinant mutant L180betaF, pH 8.0, 37°C); Pseudomonas sp. N176 [Tian 2017]
- 10.41 mM for glutaryl-7-aminocephalosporanic acid; Pseudomonas nitroreducens [Lee 1998, Sonawane 2006]
- 105 mM for cephalosporin C (mutant enzyme A675G, in 100 mM Tris-HCl buffer, pH 8.0, temperature not specified in the publication); Pseudomonas sp. [Wang 2012]
- 105 mM for cephalosporin C (pH 8.5, 37°C, recombinant mutant A675G); Pseudomonas sp. [Wang 2012]
- 11 mM for adipyl-7-aminocephalosporanic acid (pH 7.5, 37°C, mutant enzyme F375D); Pseudomonas sp. SY-77-1 [Sio 2003]
- 11 mM for cephalosporin C (pH 8.0, 37°C, wild-type enzyme); Pseudomonas sp. [Pollegioni 2005]
- 11 mM for cephalosporin C (recombinant wild-type enzyme, pH and temperature not specified in the publication); Pseudomonas sp. N176 [Ferrario 2019]
- 11.7 mM for glutaryl-7-aminocephalosporanic acid (beta-subunit mutant enzyme K198A); Pseudomonas sp. [Zhang 2005]
- 12 mM for adipyl-7-aminocephalosporanic acid (pH 7.5, 37°C, mutant enzyme F375E); Pseudomonas sp. SY-77-1 [Sio 2003]
- 12.2 mM for cephalosporin C (mutant enzyme H296S/H309S, at pH 8.0 and 25°C); Pseudomonas sp. [Rosini 2012]
- 12.2 mM for cephalosporin C (pH 8.0, 25°C, recombinant mutant H57betaS/H70betaS); Pseudomonas sp. N176 [Conti 2015]
- 12.2 mM for cephalosporin C (pH 8.0, 37°C, mutant enzyme H296S/H309S); Pseudomonas sp. [Pollegioni 2005]
- 12.2 mM for cephalosporin C (recombinant mutant H57betaS/H70betaS, pH 8.0, 25°C); Pseudomonas sp. [Golden 2013, Conti 2014]
- 12.2 mM for glutaryl-7-aminocephalosporanic acid (beta-subunit mutant enzyme R121A); Pseudomonas sp. [Zhang 2005]
- 12.3 mM for cephalosporin C (pH 8.0, 37°C, mutant enzyme H417Y); Pseudomonas sp. [Pollegioni 2005]
- 12.3 mM for glutaryl-7-aminocephalosporanic acid (wild-type enzyme); Pseudomonas sp. [Zhang 2005]
- 12.38 mM for cephalosporin C (recombinant mutant M31betaF/H57betaS/V68betaA/H70betaS, pH 8.0, 37°C); Pseudomonas sp. N176 [Tian 2017]
- 12.65 mM for cephalosporin C (recombinant mutant M31betaF/H57betaS/H70betaS, pH 8.0, 37°C); Pseudomonas sp. N176 [Tian 2017]
- 12.7 mM for glutaryl-7-aminocephalosporanic acid (beta-subunit mutant enzyme D286A); Pseudomonas sp. [Zhang 2005]
- 121 mM for cephalosporin C (mutant enzyme H309V, in 100 mM Tris-HCl buffer, pH 8.0, temperature not specified in the publication); Pseudomonas sp. [Wang 2012]
- 121 mM for cephalosporin C (pH 8.5, 37°C, recombinant mutant H309V); Pseudomonas sp. [Wang 2012]
- 13 mM for cephalosporin C (pH 8.0, 37°C, mutant enzyme D416Y/H417Y); Pseudomonas sp. [Pollegioni 2005]
- 13.4 mM for glutaryl-7-aminocephalosporanic acid (mutant enzyme with mutation Y151F in alpha-subunit and mutation Q50N in beta-subunit); Pseudomonas sp. [Zhang 2005]
- 13.8 mM for adipyl-7-aminodeacetoxycephalosporanic acid (mutant enzyme N266E); Pseudomonas sp. SY-77-1 [Otten 2004]
- 14.1 mM for glutaryl-7-aminodesacetoxycephalosporanic acid (mutant enzyme H296S/H309S, at pH 8.0 and 25°C); Pseudomonas sp. [Rosini 2012]
- 14.4 mM for glutaryl-7-aminocephalosporanic acid (alpha-subunit mutant enzyme Y151F); Pseudomonas sp. [Zhang 2005]
- 15.4 mM for glutaryl-7-aminocephalosporanic acid (pH 8.0, 37°C, enzyme immobilized on silica gel modified with 3-aminopropyltriethoxysilane); Pseudomonas sp. [Park 2002]
- 16.1 mM for pentanoyl-7-aminocephalosporanic acid (mutant enzyme H296S/H309S, at pH 8.0 and 25°C); Pseudomonas sp. [Rosini 2012]
- 16.4 mM for cephalosporin C (pH 8.0, 25°C, recombinant mutant H57betaS/H70betaS/F72betaR); Pseudomonas sp. N176 [Conti 2015]
- 16.4 mM for cephalosporin C (recombinant mutant H57betaS/H70betaS/F72betaR, pH 8.0, 37°C); Pseudomonas sp. [Conti 2014]
- 17.2 mM for cephalosporin C (pH 8.0, 37°C, mutant enzyme A215Y/H309S); Pseudomonas sp. [Pollegioni 2005]
- 17.4 mM for pentanoyl-7-aminocephalosporanic acid (wild type enzyme, at pH 8.0 and 25°C); Pseudomonas sp. [Rosini 2012]
- 17.8 mM for cephalosporin C (pH 8.0, 37°C, mutant enzyme A215Y/H296S/H309S); Pseudomonas sp. [Pollegioni 2005]
- 17.8 mM for glutaryl-7-aminocephalosporanic acid (beta-subunit mutant enzyme Q50N/K198A); Pseudomonas sp. [Zhang 2005]
- 17.9 mM for glutaryl-7-aminocephalosporanic acid (beta-subunit mutant enzyme Q50N); Pseudomonas sp. [Zhang 2005]
- 18.9 mM for cephalosporin C (pH 8.0, 37°C, mutant enzyme E89A/A215Y); Pseudomonas sp. [Pollegioni 2005]
- 19.2 mM for cephalosporin C (recombinant free enzyme, pH 8.5, 37°C); Pseudomonas sp. [Luo 2017]
- 2 mM for (7R)-7-(4-carboxybutanamido)cephalosporanate (recombinant mutant H57betaS/H70betaS/F72betaR, pH 8.0, 37°C); Pseudomonas sp. [Conti 2014]
- 2 mM for (7R)-7-(4-carboxybutanamido)cephalosporanate (recombinant mutant H57betaS/H70betaS/L154betaY, pH 8.0, 37°C); Pseudomonas sp. [Conti 2014]
- 2 mM for cephalosporin C (recombinant mutant H57betaS/H70betaS/R24betaP, pH 8.0, 37°C); Pseudomonas sp. [Conti 2014]
- 2 mM for glutaryl-7-amino cephalosporanic acid (pH 8.0, 37°C, mutant enzyme H296T); Pseudomonas sp. [Pollegioni 2005]
- 2 mM for glutaryl-7-amino cephalosporanic acid (pH 8.0, 37°C, mutant enzyme Y215Y/F270S); Pseudomonas sp. [Pollegioni 2005]
- 2 mM for glutaryl-7-aminocephalosporanic acid (pH 8.0, 25°C, recombinant mutant H57betaS/H70betaS/F72betaR); Pseudomonas sp. N176 [Conti 2015]
- 2 mM for glutaryl-7-aminocephalosporanic acid (pH 8.0, 25°C, recombinant mutant H57betaS/H70betaS/L154betaY); Pseudomonas sp. N176 [Conti 2015]
- 2.07 mM for adipyl-7-aminocephalosporanic acid (pH 7.5, 37°C, mutant enzyme F375I); Pseudomonas sp. SY-77-1 [Sio 2003]
- 2.1 mM for adipyl-7-aminocephalosporanic acid (pH 7.5, 37°C, mutant enzyme F375Q); Pseudomonas sp. SY-77-1 [Sio 2003]
- 2.1 mM for glutaryl-7-aminocephalosporanic acid; Pseudomonas sp. [Aramori 1992, Sonawane 2006]
- 2.16 mM for adipyl-7-aminocephalosporanic acid (pH 7.5, 37°C, mutant enzyme F375K); Pseudomonas sp. SY-77-1 [Sio 2003]
- 2.2 mM for adipyl-7-aminodeacetoxycephalosporanic acid (mutant enzyme N266A); Pseudomonas sp. SY-77-1 [Otten 2004]
- 2.2 mM for adipyl-7-aminodeacetoxycephalosporanic acid (mutant enzyme N266D); Pseudomonas sp. SY-77-1 [Otten 2004]
- 2.2 mM for glutaryl-3-chloro-7-aminodesacetoxycephalosporanic acid (recombinant enzyme, at pH 8.0 and 25°C); Pseudomonas sp. [Rosini 2012]
- 2.3 mM for cephalosporin C (recombinant mutant H57betaS/H70betaS/V25betaR, pH 8.0, 37°C); Pseudomonas sp. [Conti 2014]
- 2.5 mM for glutaryl-7-amino cephalosporanic acid (pH 8.0, 37°C, mutant enzyme A215Y/H296S/H309S); Pseudomonas sp. [Pollegioni 2005]
- 2.5 mM for glutaryl-7-aminocephalosporanic acid (37°C, mutant enzyme M164A); Pseudomonas sp. [Saito 1996]
- 2.5 mM for glutaryl-7-aminocephalosporanic acid (wild type enzyme, at pH 8.0 and 25°C); Pseudomonas sp. [Rosini 2012]
- 2.57 mM for glutaryl-7-aminocephalosporanic acid (37°C, mutant enzyme M164G); Pseudomonas sp. [Saito 1996]
- 2.6 mM for glutaryl-7-aminocephalosporanic acid; Brevundimonas diminuta [Aramori 1992, Sonawane 2006]
- 2.7 mM for cephalosporin C (pH 8.0, 37°C, mutant enzyme Y271V); Pseudomonas sp. [Pollegioni 2005]
- 2.7 mM for glutaryl-7-amino cephalosporanic acid (pH 8.0, 37°C, mutant enzyme F270M); Pseudomonas sp. [Pollegioni 2005]
- 2.7 mM for glutaryl-EGDPPDLADQG (at 37°C, pH not specified in the publication); Pseudomonas sp. [Yin 2011]
- 2.8 mM for glutaryl-7-amino cephalosporanic acid (pH 8.0, 37°C, mutant enzyme H296N); Pseudomonas sp. [Pollegioni 2005]
- 2.8 mM for succinyl-7-aminocephalosporanic acid (recombinant enzyme, at pH 8.0 and 25°C); Pseudomonas sp. [Rosini 2012]
- 2.8 mM for succinyl-7-aminocephalosporanic acid (wild type enzyme, at pH 8.0 and 25°C); Pseudomonas sp. [Rosini 2012]
- 21.3 mM for cephalosporin C (37°C, mutant enzyme Y269F); Pseudomonas sp. [Ishii 1995]
- 21.6 mM for cephalosporin C (37°C, wild-type enzyme); Pseudomonas sp. [Ishii 1995]
- 21.9 mM for (7R)-7-(4-carboxybutanamido)cephalosporanate (recombinant mutant H57betaS/H70betaS/M165alphaS, pH 8.0, 37°C); Pseudomonas sp. [Conti 2014]
- 21.9 mM for (7R)-7-(4-carboxybutanamido)cephalosporanate (recombinant mutant M165alphaS/H57betaS/H70betaS, pH 8.0, 25°C); Pseudomonas sp. [Golden 2013]
- 22 mM for cephalosporin C (at 37°C, pH not specified in the publication); Pseudomonas sp. [Yin 2011]
- 22.1 mM for cephalosporin C (37°C, mutant enzyme Y269Y); Pseudomonas sp. [Ishii 1995]
- 24.4 mM for cephalosporin C (pH 8.0, 37°C, mutant enzyme H309S); Pseudomonas sp. [Pollegioni 2005]
- 24.5 mM for cephalosporin C (pH 8.0, 37°C, mutant enzyme S22P/T394P/D416Y/H417Y); Pseudomonas sp. [Pollegioni 2005]
- 25 mM for glutaryl-7-amino cephalosporanic acid (pH 8.0, 37°C, mutant enzyme I44V/E49stop/D416Y/H417Y); Pseudomonas sp. [Pollegioni 2005]
- 27.7 mM for cephalosporin C (recombinant mutant H57betaS/H70betaS/M165alphaS, pH 8.0, 37°C); Pseudomonas sp. [Conti 2014]
- 27.7 mM for cephalosporin C (recombinant mutant M165alphaS/H57betaS/H70betaS, pH 8.0, 25°C); Pseudomonas sp. [Golden 2013]
- 27.8 mM for cephalosporin C (37°C, mutant enzyme Y270F); Pseudomonas sp. [Ishii 1995]
- 3 mM for glutaryl-7-aminocephalosporanic acid (mutant enzyme H296S/H309S, at pH 8.0 and 25°C); Pseudomonas sp. [Rosini 2012]
- 3.1 mM for cephalosporin C (recombinant mutant H57betaS/H70betaS/L154betaY/M165alphaS, pH 8.0, 37°C); Pseudomonas sp. [Conti 2014]
- 3.1 mM for glutaryl-7-aminocephalosporanic acid (pH 8.0, 30°C, beta-subunit mutant enzyme E455L); Pseudomonas sp. 130 [Mao 2004]
- 3.1 mM for glutaryl-glycine (at 37°C, pH not specified in the publication); Pseudomonas sp. [Yin 2011]
- 3.2 mM for (7R)-7-(4-carboxybutanamido)cephalosporanate (recombinant mutant H57betaS/H70betaS/L176betaQ, pH 8.0, 37°C); Pseudomonas sp. [Conti 2014]
- 3.2 mM for cephalosporin C (pH 8.0, 37°C, mutant enzyme A215E); Pseudomonas sp. [Pollegioni 2005]
- 3.2 mM for glutaryl-7-aminocephalosporanic acid; Brevibacillus laterosporus [Aramori 1992, Sonawane 2006]
- 3.2 mM for succinyl-7-aminocephalosporanic acid (at 37°C, pH not specified in the publication); Pseudomonas sp. [Yin 2011]
- 3.3 mM for gamma-Glu-Cys-Gly (at 37°C, pH not specified in the publication); Pseudomonas sp. [Yin 2011]
- 3.3 mM for glutaryl-7-aminocephalosporanic acid (recombinant enzyme, at pH 8.0 and 25°C); Pseudomonas sp. [Rosini 2012]
- 3.6 mM for (7R)-7-(4-carboxybutanamido)cephalosporanate (recombinant mutant H57betaS/H70betaS/V25betaR, pH 8.0, 37°C); Pseudomonas sp. [Conti 2014]
- 3.68 mM for glutaryl-7-aminocephalosporanic acid (37°C, mutant enzyme M164N); Pseudomonas sp. [Saito 1996]
- 3.8 mM for (7R)-7-(4-carboxybutanamido)cephalosporanate (recombinant mutant H57betaS/H70betaS/L175betaT, pH 8.0, 37°C); Pseudomonas sp. [Conti 2014]
- 3.8 mM for adipyl-7-aminodesacetoxycephalosporanic acid (recombinant enzyme, at pH 8.0 and 25°C); Pseudomonas sp. [Rosini 2012]
- 3.8 mM for cephalosporin C (recombinant mutant H57betaS/H70betaS/L175betaT, pH 8.0, 37°C); Pseudomonas sp. [Conti 2014]
- 3.8 mM for L-gamma-glutamyl-p-nitroanilide; Pseudomonas sp. [Ishiye 1992]
- 32 mM for cephalosporin C (pH 8.0, 37°C, mutant enzyme I44V/E49stop/D416Y/H417Y); Pseudomonas sp. [Pollegioni 2005]
- 33.7 mM for cephalosporin C (recombinant mutant H57betaS/H70betaS/F58betaI, pH 8.0, 37°C); Pseudomonas sp. [Conti 2014]
- 37 mM for cephalosporin C (mutant enzyme L677F, in 100 mM Tris-HCl buffer, pH 8.0, temperature not specified in the publication); Pseudomonas sp. [Wang 2012]
- 37 mM for cephalosporin C (pH 8.5, 37°C, recombinant mutant L677F); Pseudomonas sp. [Wang 2012]
- 37.2 mM for glutaryl-7-amino cephalosporanic acid (pH 8.0, 37°C, mutant enzyme S22P/T394P/D416Y/H417Y); Pseudomonas sp. [Pollegioni 2005]
- 4 mM for glutaryl-7-amino cephalosporanic acid (pH 8.0, 37°C, mutant enzyme A215Y/H296S); Pseudomonas sp. [Pollegioni 2005]
- 4.1 mM for cephalosporin C (pH 8.0, 37°C, mutant enzyme H296F); Pseudomonas sp. [Pollegioni 2005]
- 4.3 mM for adipyl-7-aminocephalosporanic acid (mutant enzyme H296S/H309S, at pH 8.0 and 25°C); Pseudomonas sp. [Rosini 2012]
- 4.3 mM for glutaryl-7-amino cephalosporanic acid (pH 8.0, 37°C, mutant enzyme H417Y); Pseudomonas sp. [Pollegioni 2005]
- 4.4 mM for adipyl-7-aminocephalosporanic acid (recombinant enzyme, at pH 8.0 and 25°C); Pseudomonas sp. [Rosini 2012]
- 4.4 mM for adipyl-7-aminodeacetoxycephalosporanic acid (mutant enzyme N266P); Pseudomonas sp. SY-77-1 [Otten 2004]
- 4.5 mM for 4-(glutarylamino)benzoic acid (at 37°C, pH not specified in the publication); Pseudomonas sp. [Yin 2011]
- 4.5 mM for cephalosporin C (pH 8.0, 25°C, recombinant mutant H57betaS/H70betaS/L154betaY); Pseudomonas sp. N176 [Conti 2015]
- 4.5 mM for cephalosporin C (recombinant mutant H57betaS/H70betaS/L154betaY, pH 8.0, 37°C); Pseudomonas sp. [Conti 2014]
- 4.6 mM for glutaryl-7-amino cephalosporanic acid (pH 8.0, 37°C, mutant enzyme H309S); Pseudomonas sp. [Pollegioni 2005]
- 4.8 mM for cephalosporin C; Brevundimonas diminuta [Aramori 1992, Sonawane 2006]
- 4.8 mM for cephalosporin C (pH 8.0, 37°C, mutant enzyme H296T); Pseudomonas sp. [Pollegioni 2005]
- 40 mM for glutarylaniline (at 37°C, pH not specified in the publication); Pseudomonas sp. [Yin 2011]
- 43 mM for cephalosporin C (pH 8.5, 37°C, recombinant wild-type enzyme); Pseudomonas sp. [Wang 2012]
- 43 mM for cephalosporin C (wild type enzyme, in 100 mM Tris-HCl buffer, pH 8.0, temperature not specified in the publication); Pseudomonas sp. [Wang 2012]
- 5.2 mM for cephalosporin C (pH 8.0, 37°C, mutant enzyme H296N); Pseudomonas sp. [Pollegioni 2005]
- 5.4 mM for cephalosporin C (recombinant mutant H57betaS/H70betaS/L176betaT, pH 8.0, 37°C); Pseudomonas sp. [Conti 2014]
- 5.4 mM for glutaryl-7-aminocephalosporanic acid (recombinant enzyme, at pH 8.0 and 25°C); Pseudomonas sp. [Rosini 2012]
- 5.4 mM for succinyl-7-aminocephalosporanic acid (mutant enzyme H296S/H309S, at pH 8.0 and 25°C); Pseudomonas sp. [Rosini 2012]
- 5.5 mM for glutaryl-7-amino cephalosporanic acid (pH 8.0, 37°C, mutant enzyme H296S/H417M); Pseudomonas sp. [Pollegioni 2005]
- 5.7 mM for adipyl-7-aminodeacetoxycephalosporanic acid (mutant enzyme N266T); Pseudomonas sp. SY-77-1 [Otten 2004]
- 5.85 mM for glutaryl-7-aminocephalosporanic acid (37°C, wild-type enzyme); Pseudomonas sp. [Saito 1996]
- 5.92 mM for L-gamma-glutamyl p-nitroanilide; Pseudomonas nitroreducens [Lee 1998]
- 51 mM for cephalosporin C (deletion mutant D4(212-ADLA-215), pH 8.5, 37°C); Pseudomonas sp. [Zhang 2014]
- 51.6 mM for cephalosporin C (wild-type enzyme, pH 8.5, 37°C); Pseudomonas sp. [Zhang 2014]
- 6.1 mM for glutaryl-7-aminocephalosporanic acid; Pseudomonas sp. [Ishiye 1992]
- 6.1 mM for glutaryl-tryptophan (at 37°C, pH not specified in the publication); Pseudomonas sp. [Yin 2011]
- 6.3 mM for (7R)-7-(4-carboxybutanamido)cephalosporanate (recombinant mutant H57betaS/H70betaS/F58betaI, pH 8.0, 37°C); Pseudomonas sp. [Conti 2014]
- 6.3 mM for cephalosporin C (pH 8.0, 37°C, mutant enzyme H309Y); Pseudomonas sp. [Pollegioni 2005]
- 6.4 mM for glutaryl-gamma-Glu-Cys-Gly (at 37°C, pH not specified in the publication); Pseudomonas sp. [Yin 2011]
- 6.5 mM for cephalosporin C (pH 8.0, 37°C, mutant enzyme F270M); Pseudomonas sp. [Pollegioni 2005]
- 6.6 mM for (7R)-7-(4-carboxybutanamido)cephalosporanate (recombinant mutant H57betaS/H70betaS/L154betaY/M165alphaS, pH 8.0, 37°C); Pseudomonas sp. [Conti 2014]
- 6.7 mM for cephalosporin C (pH 8.0, 37°C, mutant enzyme H296S); Pseudomonas sp. [Pollegioni 2005]
- 6.9 mM for (7R)-7-(4-carboxybutanamido)cephalosporanate (recombinant mutant H57betaS/H70betaS, pH 8.0, 25°C); Pseudomonas sp. [Golden 2013, Conti 2014]
- 6.9 mM for cephalosporin C (pH 8.0, 37°C, mutant enzyme A215Y); Pseudomonas sp. [Pollegioni 2005]
- 6.9 mM for glutaryl-7-amino cephalosporanic acid (pH 8.0, 37°C, mutant enzyme H296S/H309S); Pseudomonas sp. [Pollegioni 2005]
- 6.9 mM for glutaryl-7-aminocephalosporanic acid (mutant enzyme H296S/H309S, at pH 8.0 and 25°C); Pseudomonas sp. [Rosini 2012]
- 6.9 mM for glutaryl-7-aminocephalosporanic acid (pH 8.0, 25°C, recombinant mutant H57betaS/H70betaS); Pseudomonas sp. N176 [Conti 2015]
- 7.2 mM for cephalosporin C (pH 8.0, 37°C, mutant enzyme D416Y); Pseudomonas sp. [Pollegioni 2005]
- 7.5 mM for adipyl-7-aminocephalosporanic acid (wild type enzyme, at pH 8.0 and 25°C); Pseudomonas sp. [Rosini 2012]
- 7.5 mM for cephalosporin C (recombinant mutant H57betaS/H70betaS/L176betaK, pH 8.0, 37°C); Pseudomonas sp. [Conti 2014]
- 7.7 mM for cephalosporin C (pH 8.0, 37°C, mutant enzyme A215F); Pseudomonas sp. [Pollegioni 2005]
- 7.9 mM for adipyl-7-aminodesacetoxycephalosporanic acid (mutant enzyme H296S/H309S, at pH 8.0 and 25°C); Pseudomonas sp. [Rosini 2012]
- 74.8 mM for cephalosporin C (deletion mutant D2(227-AM-228), pH 8.5, 37°C); Pseudomonas sp. [Zhang 2014]
- 8 mM for cephalosporin C (pH 8.0, 37°C, mutant enzyme Y271F); Pseudomonas sp. [Pollegioni 2005]
- 8.1 mM for cephalosporin C (recombinant enzyme mutant M6, pH and temperature not specified in the publication); Pseudomonas sp. N176 [Ferrario 2019]
- 8.3 mM for cephalosporin C (pH 8.0, 37°C, mutant enzyme A215V); Pseudomonas sp. [Pollegioni 2005]
- 8.7 mM for glutaryl-3-chloro-7-aminodesacetoxycephalosporanic acid (mutant enzyme H296S/H309S, at pH 8.0 and 25°C); Pseudomonas sp. [Rosini 2012]
- 86 mM for cephalosporin C (mutant enzyme P295A, in 100 mM Tris-HCl buffer, pH 8.0, temperature not specified in the publication); Pseudomonas sp. [Wang 2012]
- 86 mM for cephalosporin C (pH 8.5, 37°C, recombinant mutant P295A); Pseudomonas sp. [Wang 2012]
- 9 mM for glutaryl-7-amino cephalosporanic acid (pH 8.0, 37°C, mutant enzyme D416Y/H417Y); Pseudomonas sp. [Pollegioni 2005]
- 9.2 mM for (7R)-7-(4-carboxybutanamido)cephalosporanate (recombinant mutant H57betaS/H70betaS/R24betaP, pH 8.0, 37°C); Pseudomonas sp. [Conti 2014]
- 9.3 mM for cephalosporin C (recombinant mutant L154betaF/L180betaF, pH 8.0, 37°C); Pseudomonas sp. N176 [Tian 2017]
- 9.32 mM for glutaryl-7-aminocephalosporanic acid (37°C, mutant enzyme M164Q); Pseudomonas sp. [Saito 1996]
- 9.5 mM for cephalosporin C (pH 8.0, 25°C, recombinant wild-type enzyme); Pseudomonas sp. N176 [Conti 2015]
- 9.5 mM for cephalosporin C (pH 8.0, 37°C, mutant enzyme A215L); Pseudomonas sp. [Pollegioni 2005]
- 9.5 mM for cephalosporin C (recombinant mutant wild-type enzyme, pH 8.0, 25°C); Pseudomonas sp. [Conti 2014]
- 9.5 mM for cephalosporin C (recombinant wild-type enzyme, pH 8.0, 25°C); Pseudomonas sp. [Golden 2013]
- 9.5 mM for cephalosporin C (wild type enzyme, at pH 8.0 and 25°C); Pseudomonas sp. [Rosini 2012]
- 9.73 mM for cephalosporin C (recombinant mutant L154betaF, pH 8.0, 37°C); Pseudomonas sp. N176 [Tian 2017]
- 9.9 mM for glutaryl-7-aminocephalosporanic acid (pH 8.0, 37°C, soluble enzyme); Pseudomonas sp. [Park 2002]
- 95.1 mM for cephalosporin C (recombinant immobilized enzyme, pH 8.5, 37°C); Pseudomonas sp. [Luo 2017]
- for 7-aminocephalosporanic acid (estimated value: 9.43 mg/ml, pH 7.6, 34°C, Vmax: 7.65 U/ml); Micrococcus luteus [Gaurav 2010]

kcat:
- 0.002 s-1 for adipyl-7-aminodeacetoxycephalosporanic acid (mutant enzyme N266D); Pseudomonas sp. SY-77-1 [Otten 2004]
- 0.008 s-1 for glutaryl-7-aminocephalosporanic acid (pH 7.5, 37°C, mutant enzyme F375E); Pseudomonas sp. SY-77-1 [Sio 2003]
- 0.01 s-1 for glutaryl-7-aminocephalosporanic acid (pH 7.5, 37°C, mutant enzyme F375D); Pseudomonas sp. SY-77-1 [Sio 2003]
- 0.015 s-1 for adipyl-7-aminocephalosporanic acid (pH 7.5, 37°C, mutant enzyme F375D); Pseudomonas sp. SY-77-1 [Sio 2003]
- 0.015 s-1 for cephalosporin C (at 37°C, pH not specified in the publication); Pseudomonas sp. [Yin 2011]
- 0.018 s-1 for adipyl-7-aminocephalosporanic acid (pH 7.5, 37°C, mutant enzyme F375R); Pseudomonas sp. SY-77-1 [Sio 2003]
- 0.022 s-1 for cephalosporin C (wild-type enzyme and deletion mutant D4(212-ADLA-215), pH 8.5, 37°C); Pseudomonas sp. [Zhang 2014]
- 0.023 s-1 for adipyl-7-aminodeacetoxycephalosporanic acid (mutant enzyme N266E); Pseudomonas sp. SY-77-1 [Otten 2004]
- 0.023 s-1 for cephalosporin C (deletion mutant D2(227-AM-228), pH 8.5, 37°C); Pseudomonas sp. [Zhang 2014]
- 0.025 s-1 for glutaryl-7-aminocephalosporanic acid (mutant enzyme N266E); Pseudomonas sp. SY-77-1 [Otten 2004]
- 0.026 s-1 for adipyl-7-aminocephalosporanic acid (pH 7.5, 37°C, mutant enzyme F375W); Pseudomonas sp. SY-77-1 [Sio 2003]
- 0.031-0.51 s-1 for glutaryl-7-aminocephalosporanic acid (pH 8.0, 37°C, wild-type enzyme); Brevibacillus laterosporus [Yau 2006]
- 0.036 s-1 for adipyl-7-aminocephalosporanic acid (pH 7.5, 37°C, mutant enzyme F375K); Pseudomonas sp. SY-77-1 [Sio 2003]
- 0.0485 s-1 for 7-aminocephalosporanic acid (pH and temperature not specified in the publication); Bacillus subtilis [Suzuki 2010]
- 0.061 s-1 for adipyl-7-aminodeacetoxycephalosporanic acid (mutant enzyme N266P); Pseudomonas sp. SY-77-1 [Otten 2004]
- 0.073 s-1 for adipyl-7-aminocephalosporanic acid (pH 7.5, 37°C, mutant enzyme F375G); Pseudomonas sp. SY-77-1 [Sio 2003]
- 0.08 s-1 for adipyl-7-aminocephalosporanic acid (pH 7.5, 37°C, mutant enzyme F375E); Pseudomonas sp. SY-77-1 [Sio 2003]
- 0.082 s-1 for glutaryl-7-aminocephalosporanic acid (mutant enzyme N266L); Pseudomonas sp. SY-77-1 [Otten 2004]
- 0.09 s-1 for adipyl-7-aminocephalosporanic acid (pH 7.5, 37°C, mutant enzyme F375V); Pseudomonas sp. SY-77-1 [Sio 2003]
- 0.097 s-1 for adipyl-7-aminocephalosporanic acid (pH 7.5, 37°C, mutant enzyme F375I); Pseudomonas sp. SY-77-1 [Sio 2003]
- 0.11 s-1 for adipyl-7-aminocephalosporanic acid (pH 7.5, 37°C, mutant enzyme F375S); Pseudomonas sp. SY-77-1 [Sio 2003]
- 0.13 s-1 for glutaryl-7-aminocephalosporanic acid (mutant enzyme N266P); Pseudomonas sp. SY-77-1 [Otten 2004]
- 0.15 s-1 for adipyl-7-aminodeacetoxycephalosporanic acid (mutant enzyme N266T); Pseudomonas sp. SY-77-1 [Otten 2004]
- 0.16 s-1 for 4-(glutarylamino)benzoic acid (at 37°C, pH not specified in the publication); Pseudomonas sp. [Yin 2011]
- 0.18 s-1 for adipyl-7-aminodeacetoxycephalosporanic acid (mutant enzyme N266A); Pseudomonas sp. SY-77-1 [Otten 2004]
- 0.2 s-1 for adipyl-7-aminocephalosporanic acid (pH 7.5, 37°C, mutant enzyme F375A); Pseudomonas sp. SY-77-1 [Sio 2003]
- 0.21 s-1 for glutaryl-7-aminocephalosporanic acid (beta-subunit mutant enzyme Q50N/K198A); Pseudomonas sp. [Zhang 2005]
- 0.21 s-1 for glutaryl-7-aminocephalosporanic acid (pH 7.5, 37°C, mutant enzyme F375R); Pseudomonas sp. SY-77-1 [Sio 2003]
- 0.22 s-1 for glutaryl-7-aminocephalosporanic acid (beta-subunit mutant enzyme Q50N); Pseudomonas sp. [Zhang 2005]
- 0.23 s-1 for adipyl-7-aminodeacetoxycephalosporanic acid (mutant enzyme N266G); Pseudomonas sp. SY-77-1 [Otten 2004]
- 0.23 s-1 for glutaryl-7-aminocephalosporanic acid (pH 8.0, 37°C, mutant enzyme W173A); Brevibacillus laterosporus [Yau 2006]
- 0.24 s-1 for adipyl-7-aminocephalosporanic acid (pH 7.5, 37°C, mutant enzyme F375T); Pseudomonas sp. SY-77-1 [Sio 2003]
- 0.24 s-1 for adipyl-7-aminodeacetoxycephalosporanic acid (mutant enzyme N266S); Pseudomonas sp. SY-77-1 [Otten 2004]
- 0.24 s-1 for glutaryl-7-aminocephalosporanic acid (alpha-subunit mutant enzyme Y151F); Pseudomonas sp. [Zhang 2005]
- 0.25 s-1 for adipyl-7-aminodeacetoxycephalosporanic acid (mutant enzyme N266L); Pseudomonas sp. SY-77-1 [Otten 2004]
- 0.31 s-1 for adipyl-7-aminodeacetoxycephalosporanic acid (mutant enzyme N266C); Pseudomonas sp. SY-77-1 [Otten 2004]
- 0.33 s-1 for adipyl-7-aminodeacetoxycephalosporanic acid (mutant enzyme N266W); Pseudomonas sp. SY-77-1 [Otten 2004]
- 0.33 s-1 for adipyl-7-aminodeacetoxycephalosporanic acid (mutant enzyme N266Y); Pseudomonas sp. SY-77-1 [Otten 2004]
- 0.33 s-1 for gamma-Glu-Cys-Gly (at 37°C, pH not specified in the publication); Pseudomonas sp. [Yin 2011]
- 0.34 s-1 for adipyl-7-aminodesacetoxycephalosporanic acid (pH 7.5, 37°C, mutant enzyme N266S); Pseudomonas sp. [Otten 2002]
- 0.35 s-1 for glutarylaniline (at 37°C, pH not specified in the publication); Pseudomonas sp. [Yin 2011]
- 0.37 s-1 for adipyl-7-aminodeacetoxycephalosporanic acid (mutant enzyme N266F); Pseudomonas sp. SY-77-1 [Otten 2004]
- 0.38 s-1 for adipyl-7-aminodesacetoxycephalosporanic acid (wild type enzyme); Pseudomonas sp. [Otten 2007]
- 0.38 s-1 for glutaryl-7-aminocephalosporanic acid (mutant enzyme with mutation Y151F in the alpha-subunit and Q50N in the beta-subunit); Pseudomonas sp. [Zhang 2005]
- 0.41 s-1 for adipyl-7-aminodeacetoxycephalosporanic acid (wild-type enzyme); Pseudomonas sp. SY-77-1 [Otten 2004]
- 0.41 s-1 for glutaryl-7-aminocephalosporanic acid (beta-subunit mutant enzyme D286A); Pseudomonas sp. [Zhang 2005]
- 0.43 s-1 for adipyl-7-aminocephalosporanic acid (pH 7.5, 37°C, mutant enzyme F375Y); Pseudomonas sp. SY-77-1 [Sio 2003]
- 0.45 s-1 for glutaryl-7-aminocephalosporanic acid (beta-subunit mutant enzyme R121A); Pseudomonas sp. [Zhang 2005]
- 0.45 s-1 for glutaryl-7-aminocephalosporanic acid (wild-type enzyme); Pseudomonas sp. [Zhang 2005]
- 0.46 s-1 for adipyl-7-aminodeacetoxycephalosporanic acid (mutant enzyme N266Q); Pseudomonas sp. SY-77-1 [Otten 2004]
- 0.46 s-1 for adipyl-7-aminodesacetoxycephalosporanic acid (mutant enzyme N266Q); Pseudomonas sp. [Otten 2007]
- 0.46 s-1 for adipyl-7-aminodesacetoxycephalosporanic acid (pH 7.5, 37°C, wild-type enzyme); Pseudomonas sp. [Otten 2002]
- 0.47 s-1 for adipyl-7-aminodeacetoxycephalosporanic acid (mutant enzyme N266H); Pseudomonas sp. SY-77-1 [Otten 2004]
- 0.47 s-1 for adipyl-7-aminodesacetoxycephalosporanic acid (mutant enzyme N266H); Pseudomonas sp. [Otten 2007]
- 0.47 s-1 for adipyl-7-aminodesacetoxycephalosporanic acid (pH 7.5, 37°C, mutant enzyme F229L); Pseudomonas sp. [Otten 2002]
- 0.47 s-1 for glutaryl-7-aminocephalosporanic acid (beta-subunit mutant enzyme K198betaA); Pseudomonas sp. [Zhang 2005]
- 0.47 s-1 for glutaryl-7-aminocephalosporanic acid (pH 7.5, 37°C, mutant enzyme F375W); Pseudomonas sp. SY-77-1 [Sio 2003]
- 0.48 s-1 for adipyl-7-aminodesacetoxycephalosporanic acid (mutant enzyme N266Q/F375L); Pseudomonas sp. [Otten 2007]
- 0.49 s-1 for adipyl-7-aminocephalosporanic acid (pH 7.5, 37°C, wild-type enzyme); Pseudomonas sp. SY-77-1 [Sio 2003]
- 0.49 s-1 for glutaryl-7-aminocephalosporanic acid (mutant enzyme N266T); Pseudomonas sp. SY-77-1 [Otten 2004]
- 0.508 s-1 for 7-aminocephalosporanic acid (D445G mutant, pH and temperature not specified in the publication); Bacillus subtilis [Suzuki 2010]
- 0.55 s-1 for adipyl-7-aminocephalosporanic acid (pH 7.5, 37°C, mutant enzyme F375C); Pseudomonas sp. SY-77-1 [Sio 2003]
- 0.55 s-1 for adipyl-7-aminodesacetoxycephalosporanic acid (pH 7.5, 37°C, mutant enzyme N266H); Pseudomonas sp. [Otten 2002]
- 0.61 s-1 for adipyl-7-aminodesacetoxycephalosporanic acid (pH 7.5, 37°C, mutant enzyme M271V/Q291K/T374S); Pseudomonas sp. [Otten 2002]
- 0.61 s-1 for glutaryl-7-aminocephalosporanic acid (mutant enzyme N266Y); Pseudomonas sp. SY-77-1 [Otten 2004]
- 0.65 s-1 for adipyl-7-aminocephalosporanic acid (pH 7.5, 37°C, mutant enzyme F375M); Pseudomonas sp. SY-77-1 [Sio 2003]
- 0.65 s-1 for adipyl-7-aminodesacetoxycephalosporanic acid (mutant enzyme F375M); Pseudomonas sp. [Otten 2007]
- 0.66 s-1 for adipyl-7-aminodesacetoxycephalosporanic acid (mutant enzyme Y178H); Pseudomonas sp. [Otten 2007]

Enzyme: EC 3.5.1.93: glutaryl-7-aminocephalosporanic-acid acylase.

References:
[Binder 1994] Binder, R.; Brown, J.; Romancik, G. Biochemical characterization of a glutaryl-7-aminocephalosporanic acid acylase from Pseudomonas strain BL072 (1994), Appl. Environ. Microbiol., 60, 1805-1809.
[Saito 1996] Saito, Y.; Fujimura, T.; Ishii, Y.; Noguchi, Y.; Miura, T.; Niwa, M.; Shimomura, K. Oxidative modification of a cephalosporin C acylase from Pseudomonas strain N176 and site-directed mutagenesis of the gene (1996), Appl. Environ. Microbiol., 62, 2919-2925.
[Zhang 2005] Zhang, W.; Liu, Y.; Zheng, H.; Yang, S.; Jiang, W. Improving the activity and stability of GL-7-ACA acylase CA130 by site-directed mutagenesis (2005), Appl. Environ. Microbiol., 71, 5290-5296.
[Sio 2003] Sio, C.F.; Otten, L.G.; Cool, R.H.; Quax, W.J. Analysis of a substrate specificity switch residue of cephalosporin acylase (2003), Biochem. Biophys. Res. Commun., 312, 755-760.
[Park 2002] Park, S.W.; Choi, S.Y.; Chung, K.H.; H43ong, S.I.; Kim, S.W. Characteristics of GL-7-ACA acylase immobilized on silica gel through silanization (2002), Biochem. Eng. J., 11, 87-93.
[Ishiye 1992] Ishiye, M.; Niwa, M. Nucleotide sequence and expression in Escherichia coli of the cephalosporin acylase gene of a Pseudomonas strain (1992), Biochim. Biophys. Acta, 1132, 233-239.
[Lee 1998] Lee, Y.H.; Chang, T.S.; Liu, H.J.; Chu, W.S. An acidic glutaryl-7-aminocephalosporanic acid acylase from Pseudomonas nitroreducens (1998), Biotechnol. Appl. Biochem., 28, 113-118.
[Otten 2004] Otten, L.G.; Sio, C.F.; van der Sloot, A.M.; Cool, R.H.; Quax, W.J. Mutational analysis of a key residue in the substrate specificity of a cephalosporin acylase (2004), Chembiochem, 5, 820-825.
[Ishii 1995] Ishii, Y.; Saito, Y.; Fujimura, T.; Sasaki, H.; Noguchi, Y.; Yamada, H.; Niwa, M.; Shimomura, K. High-level production, chemical modification and site-directed mutagenesis of a cephalosporin C acylase from Pseudomonas strain N176 (1995), Eur. J. Biochem., 230, 773-778.
[Otten 2002] Otten, L.G.; Sio, C.F.; Vrielink, J.; Cool, R.H.; Quax, W.J. Altering the substrate specificity of cephalosporin acylase by directed evolution of the beta-subunit (2002), J. Biol. Chem., 277, 42121-42127.
[Aramori 1992] Aramori, I.; Fukagawa, M.; Tsumura, M.; Iwami, M.; Ono, H.; Ishitani, Y.; Koji, H.; Kohsaka, M.; Ueda, Y.; Imanaka, H. Comparative characterization of new glutaryl 7-ACA and cephalosporin C acylases (1992), J. Ferment. Bioeng., 73, 185-192.
[Mao 2004] Mao, X.; Wang, W.; Jiang, W.; Zhao, G.P. His23beta and Glu455beta of the Pseudomonas sp. 130 glutaryl-7-amino cephalosporanic acid acylase are crucially important for efficient autoproteolysis and enzymatic catalysis (2004), Protein J., 23, 197-204.
[Yau 2006] Yau, M.H.; Wang, J.; Tsang, P.W.; Fong, W.P. J1 acylase, a glutaryl-7-aminocephalosporanic acid acylase from Bacillus laterosporus J1, is a member of the alpha/beta-hydrolase fold superfamily (2006), FEBS Lett., 580, 1465-1471.
[Pollegioni 2005] Pollegioni, L.; Lorenzi, S.; Rosini, E.; Marcone, G.L.; Molla, G.; Verga, R.; Cabri, W.; Pilone, M.S. Evolution of an acylase active on cephalosporin C (2005), Protein Sci., 14, 3064-3076.
[Sonawane 2006] Sonawane, V.C. Enzymatic modifications of cephalosporins by cephalosporin acylase and other enzymes (2006), Crit. Rev. Biotechnol., 26, 95-120.
[Otten 2007] Otten, L.G.; Sio, C.F.; Reis, C.R.; Koch, G.; Cool, R.H.; Quax, W.J. A highly active adipyl-cephalosporin acylase obtained via rational randomization (2007), FEBS J., 274, 5600-5610.
[Gaurav 2010] Gaurav, K.; Kundu, K.; Kundu, S. Biosynthesis of cephalosporin-C acylase enzyme: optimal media design, purification, and characterization (2010), Artif. Cells Blood Substit. Immobil. Biotechnol., 38, 277-283.
[Suzuki 2010] Suzuki, H.; Yamada, C.; Kijima, K.; Ishihara, S.; Wada, K.; Fukuyama, K.; Kumagai, H. Enhancement of glutaryl-7-aminocephalosporanic acid acylase activity of gamma-glutamyltranspeptidase of Bacillus subtilis (2010), Biotechnol. J., 5, 829-837.
[Yin 2011] Yin, J.; Deng, Z.; Zhao, G.; Huang, X. The N-terminal nucleophile serine of cephalosporin acylase executes the second autoproteolytic cleavage and acylpeptide hydrolysis (2011), J. Biol. Chem., 286, 24476-24486.
[Wang 2012] Wang, Y.; Yu, H.; Song, W.; An, M.; Zhang, J.; Luo, H.; Shen, Z. Overexpression of synthesized cephalosporin C acylase containing mutations in the substrate transport tunnel (2012), J. Biosci. Bioeng., 113, 36-41.
[Rosini 2012] Rosini, E.; Monelli, C.; Pollegioni, L.; Riva, S.; Monti, D. On the substrate preference of glutaryl acylases (2012), J. Mol. Catal. B, 76, 52-58.
[Golden 2013] Golden, E.; Paterson, R.; Tie, W.; Anandan, A.; Flematti, G.; Molla, G.; Rosini, E.; Pollegioni, L.; Vrielink, A. Structure of a class III engineered cephalosporin acylase: Comparisons with class I acylase and implications for differences in substrate specificity and catalytic activity (2013), Biochem. J., 451, 217-226.
[Conti 2014] Conti, G.; Pollegioni, L.; Molla, G.; Rosini, E. Strategic manipulation of an industrial biocatalyst - evolution of a cephalosporin C acylase (2014), FEBS J., 281, 2443-2455.
[Zhang 2014] Zhang, J.; Yu, H.; Wang, Y.; Luo, H.; Shen, Z. Determination of the second autoproteolytic cleavage site of cephalosporin C acylase and the effect of deleting its flanking residues in the alpha-C-terminal region (2014), J. Biotechnol., 184, 138-145.
[Tian 2017] Tian, Y.; Huang, X.; Li, Q.; Zhu, Y. Computational design of variants for cephalosporin C acylase from Pseudomonas strain N176 with improved stability and activity (2017), Appl. Microbiol. Biotechnol., 101, 621-632 .
[Luo 2017] Luo, H.; Zhu, L.; Chang, Y.; Liu, X.; Liu, Z.; Sun, H.; Li, X.; Yu, H.; Shen, Z. Microenvironmental pH changes in immobilized cephalosporin C acylase during a proton-producing reaction and regulation by a two-stage catalytic process (2017), Biores. Technol., 223, 157-165 .
[Conti 2015] Conti, G.; Pollegioni, L.; Rosini, E. One-pot conversion of cephalosporin C by using an optimized two-enzyme process (2015), Catal. Sci. Technol., 5, 1854-1863 .
[Ferrario 2019] Ferrario, V.; Fischer, M.; Zhu, Y.; Pleiss, J. Modelling of substrate access and substrate binding to cephalosporin acylases (2019), Sci. Rep., 9, 12402 .